MNXR196190: reaction in the MetaNetX namespace

Reaction: 1-Dehydro-[6]-gingerdione = gingerol
Not balanced or not checked.

The same reaction in each source database:
- KEGG R08800: 1-Dehydro-[6]-gingerdione <=> [6]-Gingerol
